AOPN associated with radon exposure
AOP-helpFinder 3.0: from text mining to network visualization of key event relationships, and knowledge integration from multiple sources. Thomas Jaylet, et al. Bioinformatics. 2025 Jul;41(7). PMC12263105, F1

AOPN associated with radon exposure. The round nodes represent the stressor (purple) and biological events (gray) extracted from PubMed literature using TM, connected by edges weighted according to the number of articles addressing the link, and colored based on the confidence score (orange: Low; yellow: Moderate; light green: High; dark green: Very High). Annotations from databases are surrounded by dashed lines: AOPs in khaki, gene-disease annotations in orange, and gene-pathway annotations in magenta. The network is undirected and represents associations extracted from both the literature and external databases
